L-tyrosine degradation II

Organisms with evidence: Prunella vulgaris, Saccharomyces cerevisiae, Tapinella panuoides, Pseudomonas aeruginosa, Arabidopsis thaliana, Homo sapiens, Rattus norvegicus, Escherichia coli str. K-12 substr. MG1655, Bacillus subtilis
Source: MetaCyc
The source copy stores no step order; order and directions below are inferred from shared metabolites.

Identifier: PWY-5151
Pathway class: L-tyrosine Degradation
Expected taxonomic range: Bacillota; Actinobacteria

Reactions in order:
1. L-tyrosine + 2-oxoglutarate <=> 3-(4-hydroxyphenyl)pyruvate + L-glutamate (EC 2.6.1.1, 2.6.1.57, 2.6.1.5, 2.6.1.27; TYROSINE-AMINOTRANSFERASE-RXN)
   enzyme: tyrosine aminotransferase [Prunella vulgaris], encoded by tat (A0A0U1ZFM1); cofactors: pyridoxal 5'-phosphate; located in cytosol
   enzyme: L-tyrosine transaminase, gene not recorded; activated by pyridoxal 5'-phosphate
   enzyme: L-tyrosine:2-oxoglutarate aminotransferase [Saccharomyces cerevisiae], encoded by ARO8 (YGL202W); cofactors: pyridoxal 5'-phosphate
   enzyme: L-tyrosine:2-oxoglutarate aminotransferase [Tapinella panuoides], encoded by atrD (B7STY2)
   enzyme: tyrosine aminotransferase [Pseudomonas aeruginosa], encoded by phhC (PA0870)
   enzyme: L-tyrosine:2-oxoglutarate aminotransferase [Saccharomyces cerevisiae], encoded by ARO9 (YHR137W)
   enzyme: L-tyrosine:2-oxoglutarate aminotransferase [Arabidopsis thaliana], encoded by TAA1 (At1g70560); located in cytoplasm
   enzyme: tyrosine aminotransferase, gene not recorded (protein subunit TAT 2); inhibited by α-aminooxy-β-phenylpropionate, (R)-3-(3,4-dihydroxyphenyl)lactate, carboxymethoxylamine
   enzyme: tyrosine aminotransferase [Homo sapiens], encoded by TAT (P17735); cofactors: pyridoxal 5'-phosphate
   enzyme: tyrosine aminotransferase [Rattus norvegicus], encoded by Tat (P04694); cofactors: pyridoxal 5'-phosphate
   enzyme: tyrosine aminotransferase [Escherichia coli], encoded by aspC (b0928); located in cytosol
   enzyme: tyrosine aminotransferase [Escherichia coli], encoded by tyrB (b4054); cofactors: pyridoxal 5'-phosphate; inhibited by 3-methyl-2-oxobutanoate, L-leucine, L-tyrosine; located in cytosol
   enzyme: tyrosine aminotransferase, gene not recorded (protein subunits of TAT1); inhibited by (R)-3-(3,4-dihydroxyphenyl)lactate, α-aminooxy-β-phenylpropionate, carboxymethoxylamine
   enzyme: tyrosine aminotransferase [Bacillus subtilis], encoded by aroJ
2. 2 3-(4-hydroxyphenyl)pyruvate + oxygen => 2 (4-hydroxyphenyl)acetate + 2 CO2 (EC 1.2.3.13; 1.2.3.13-RXN)
   enzyme: p-hydroxyphenylpyruvate oxidase, gene not recorded; cofactors: Mn2+, glutathione, FAD, Mg2+; inhibited by EDTA

Genes (11): tat, ARO8, atrD, phhC, ARO9, TAA1, TAT, Tat, aspC, tyrB, aroJ
